Relations of Homo sapiens PMS2P5 in Comparative Toxicogenomics Database, through Pathway Commons
This database curates links between chemicals and genes. Its gene-to-gene pairs are inferred by rule, often only because both genes are linked to the same chemical, so the cited papers may not show a direct effect.

PMS2P5 has its expression controlled by INS [PMID 28628672].
PMS2P5 is affected by 3-isobutyl-1-methyl-7H-xanthine [PMID 28628672]; 4,4'-sulfonyldiphenol [PMID 28628672]; Arsenic Trioxide [PMID 20458559]; Resveratrol [PMID 23557933]; atrazine [PMID 22378314]; benzo[a]pyrene [PMID 27901495]; benzo[a]pyrene diol epoxide I [PMID 20018196]; bisphenol A [PMID 28628672]; cadmium atom [PMID 21120746]; cobalt dichloride [PMID 19376846]; dexamethasone [PMID 28628672]; indometacin [PMID 28628672]; methylmercury chloride [PMID 28001369]; valproic acid [PMID 23179753, 24383497, 26272509, 28001369]; vanadyl sulfate [PMID 16330358].